The Wzy Glycosyltransferase (EpsG) Family, (TC 9.B.183)
=======================================================

Transporter Classification Database family. Class 9: Incompletely Characterized Transport Systems; subclass 9.B: Putative transport proteins. Superfamily: Glycosyl/Acyl Transferase (GAT) Superfamily. 9 transport systems.

9.B.183.1.1  Uncharacterized protein of 359 aas
  Example: UP of Clostridium butyricum [Firmicutes]
  Protein: W1UBV2 - Uncharacterized protein - Clostridium butyricum DORA_1 - 10 TMS

9.B.183.1.2  Wzy protein of 368 aas
  Example: Wzy of E. coli [Proteobacteria]
  Protein: A6MF01 - Wzy - Escherichia coli - 8 TMS

9.B.183.1.3  EpsG family protein of 374 aas, Wzy
  Example: Wzy of Streptococcus pneumoniae [Firmicutes]
  Protein: Q4K041 - Oligosaccharide repeat unit polymerase Wzy - Streptococcus pneumoniae - 9 TMS

9.B.183.1.4  O-antigen polymerase, Wzy of 374 aas.
  Example: Wyz of Salmonella choleraesuis [Proteobacteria]
  Protein: U3GK36 - O-antigen polymerase - Salmonella choleraesuis - 10 TMS

9.B.183.1.5  Uncharacterized protein of 368 aas
  Example: UP of Geobacter uraniireducens [Proteobacteria]
  Protein: A5G608 - Uncharacterized protein - Geobacter uraniireducens (strain Rf4) - 9 TMS

9.B.183.1.6  The Eps110 protein of 394 aas and 10 TMSs
  Example: Esp110 of Streptococcus thermophilus [Firmicutes]
  Protein: Q8GP42 - Eps11O - Streptococcus thermophilus - 10 TMS

9.B.183.1.7  Uncharacterized protein of 354 aas and 11 - 13 TMSs
  Example: UP of Prevotella marshii [Bacteroidetes]
  Protein: E0NTF2 - Uncharacterized protein - Prevotella marshii DSM 16973 - 12 TMS

9.B.183.1.8  Uncharacterized protein of 397 aas and 10 TMSs
  Example: UP of Subdoligranulum variabile [Firmicutes]
  Protein: D1PQ73 - Uncharacterized protein - Subdoligranulum variabile DSM 15176 - 10 TMS

9.B.183.1.9  EpsG; YveQ; involved in the production of the exopolysaccharide (EPS) component of the extracellular matrix during biofilm formation. EPS is responsible for the adhesion of chains of cells into bundles. Required for biofilm maintenance.
  Example: EpsG of Bacillus subtilis [Firmicutes]
  Protein: epsG (P71056) - Transmembrane protein EpsG - Bacillus subtilis (strain 168) - 12 TMS - Cell membrane / Multi-pass membrane protein